MNXR165215: reaction in the MetaNetX namespace

Reaction: methylarsonate (MNXM2131) + NADP(+) (MNXM5) + H2O (WATER) = methylarsonous acid (MNXM732490) + O2 (MNXM735438) + NADPH (MNXM738702)
Mass and charge balanced.
EC numbers: 1.20.1.M1

The same reaction in each source database:
- MetaCyc RXN-21018: dioxygen + methylarsonous acid + NADPH => H2O + methylarsonate + NADP+
